Lipoprotein biosynthesis (N-acyl transfer) in Vibrio vulnificus (strain CMCP6)

Class: Protein modification

Member: Apolipoprotein N-acyltransferase, gene lnt (VV1_0270), UniProt Q8DFE4, EC 2.3.1.269
  N-terminal S-1,2-diacyl-sn-glyceryl-L-cysteinyl-[lipoprotein] + a glycerophospholipid = N-acyl-S-1,2-diacyl-sn-glyceryl-L-cysteinyl-[lipoprotein] + a 2-acyl-sn-glycero-3-phospholipid + H(+) [RHEA:48228]
  Location: Cell inner membrane; Multi-pass membrane protein
  Function: Catalyzes the phospholipid dependent N-acylation of the N-terminal cysteine of apolipoprotein, the last step in lipoprotein maturation.
  Evidence for the pathway: by sequence model
